Atp2a2: innate immunity interactions
Curated in InnateDB. Organism: Mus musculus.

- Rela interacts with Atp2a2 (physical association; Atp2a2 dna). chromatin immunoprecipitation assay, cardiac muscle cell, cardiac muscle, PMID 25712896
- Stat4 interacts with Atp2a2 (transcriptional regulation; Atp2a2 dna). chromatin immunoprecipitation array, CD4-positive helper T cell, PMID 19710469